SCYL2
Organism: Homo sapiens
Identifier: Q6P3W7
Protein name: SCY1-like protein 2

Regulation collected from pathway and interaction resources:
1. Binding partners, no direction known: DVL1 [SPIKE; PMID 19001364, 20220130]

Intercellular roles and location: intracellular, receptor